Reduced-Ferroproteins (cpd28068) in ModelSEED biochemistry

formula R, charge 0

MetaCyc Reduced-Ferroproteins

Formed in:
- Oxidized-Ferroproteins + Ubiquinols <=> 2 H+ + Reduced-Ferroproteins + Ubiquinones (rxn24208, EC 1.-.-.-)
- Reduced-Ferroproteins [inside] <=> Reduced-Ferroproteins [outside] (rxn33422)
- ubiquinol(9) + Oxidized-Ferroproteins <=> 2 H+ + Ubiquinone-9 + Reduced-Ferroproteins (rxn37629, EC 1.-.-.-)
- Oxidized-Ferroproteins + ubiquinol(8) <=> 2 H+ + Ubiquinone-8 + Reduced-Ferroproteins (rxn37630, EC 1.-.-.-)
- Ubiquinol-8 + Oxidized-Ferroproteins <=> 2 H+ + Ubiquinone-8 + Reduced-Ferroproteins (rxn37784)
- ubiquinol(10) + Oxidized-Ferroproteins <=> 2 H+ + Ubidecarenone + Reduced-Ferroproteins (rxn39009, EC 1.-.-.-)
Consumed in:
- O2 + 4 H+ + Reduced-Ferroproteins <=> 2 H2O + Oxidized-Ferroproteins (rxn24210, EC 1.-.-.-)
- O2 + Reduced-Ferroproteins <=> H2O + Oxidized-Ferroproteins (rxn24211, EC 1.-.-.-)